Candidate Homo sapiens genes, from OCR of the figure and alias matching: CDK10, CDK15, CDKL5, CDK14, CDK13, CDK11A, CDK19, CDK5, CDK17, CSNK2A2, CDK18, CDK12, CSNK2B, CDK2, CDK3, CDK4, CDK20, CDK6, CDK7, CDK8, CDK16, CDK11B, ABL1, CDKL3, CSNK2A1, CDK9, RPA3, CHEK1, RBBP8, CDK1, ENG, BRCA2, CDKL2, RPA1, CDKL4, BRCA1, RPA2, ATM, EXO1, CDKL1, TP53BP1, RIF1, RAD51, NLRP2, TP53, ATR

Caption: Post-translational modifications and interactions possibly involved in DSB repair pathway choice and HRR modulation. A network of proteins controls HRR and is regulated by cell-cycle dependent post-translational modifications. Cell-cycle regulation primarily relies on Cyclin/CDK dependent phosphorylation events. Regulation in response to DNA damage primarily relies on the activities of ATM, ATR, and DNA-PKcs. Control of end-resection plays a central role in this regulation. Resected DNA decorated with heterotrimeric RPA complexes forms a platform for activation of ATR. The schematic focuses on interactions/modifications implicated in the regulation of HRR.
Paper: DNA Double-Strand Break Repair as Determinant of Cellular Radiosensitivity to Killing and Target in Radiation Therapy. Emil Mladenov, et al. Front Oncol. 2013;3:113. PMC3650303, F5
Pathway figure: Post-translational modifications and interactions possibly involved in DSB repair pathway choice and HRR modulation
